Relations of Homo sapiens GHRL in Comparative Toxicogenomics Database, through Pathway Commons
Pathway Commons computed the links between genes from records about chemicals. Many just mean that two genes share a chemical or a treatment in the cited papers.

GHRL catalyses a step that follows the step catalysed by GSTM2 [PMID 10905636, 18703674]; GSTM3 [PMID 10905636, 18703674].
GHRL changes the state of PTK2 [PMID 31381934].
GHRL controls expression of CAT; SOD2.
GHRL has its state changed by ACHE [PMID 15256494, 15998659, 17289852, 18396350, 19280057, 23688862]; AGL [PMID 24700805, 28834253]; AHR [PMID 8738555, 28834253]; AKT1 [PMID 15998659, 32045588]; ANGPTL4 [PMID 15998659, 28842503]; APOA5 [PMID 15998659, 24097064]; APOC3 [PMID 15998659, 24097064]; CETP [PMID 15998659, 17931083, 25914138]; DEK [PMID 28558019, 28834253]; DGAT2 [PMID 15998659, 25164810, 25745068]; ESR1 [PMID 28834253, 31520823]; FADS2 [PMID 11916926, 15998659]; FAM66C [PMID 28834253, 34418280]; FASN [PMID 15998659, 18482975, 26670611]; FGF21 [PMID 15902306, 28834253]; G3BP1 [PMID 28834253, 35945655]; HNF1B [PMID 28834253, 32623698]; IGF1 [PMID 11089560, 11600536, 11756331, 12354137, 12553549, 14599721 and 6 more]; INS [PMID 3511099, 7956951, 8725009, 8895337, 9589670, 11089560 and 31 more]; IRS1 [PMID 10591678, 15998659]; KCND2 [PMID 28834253, 34418280]; LPL [PMID 15998659, 18698144, 20628023, 22662114, 28834253]; MET [PMID 15998659, 32045588]; MIR125A [PMID 15998659, 33952798]; MIR23B [PMID 28834253, 34418280].
GHRL has its state changed by NAT2 [PMID 28834253]; NR0B2 [PMID 22062806, 28834253]; NR1I2 [PMID 15998659, 22790967, 24204015, 26616219, 28834253]; NR5A2 [PMID 15998659, 29515023]; NUPR1 [PMID 16822955, 28834253]; PCYT1A [PMID 15998659, 18930839]; PEBP1 [PMID 15998659, 26670611]; PKM [PMID 15998659, 18482975, 22574221, 28834253]; PLPP6 [PMID 15998659, 18930839]; PML [PMID 15998659, 32929351]; PON1 [PMID 14996478, 15998659]; PON2 [PMID 16185677, 28834253]; PPARA [PMID 15998659, 20404010, 28834253]; PPARG [PMID 28834253, 32623698]; PRKAA2 [PMID 15998659, 18482975]; RBP4 [PMID 28834253, 31228551]; RETN [PMID 14671216, 28834253]; RNASEL [PMID 24651439, 28834253]; SGK2 [PMID 24204015, 28834253]; SIRT1 [PMID 15998659, 18482975]; SLC27A5 [PMID 15998659, 22531947]; SLC2A1 [PMID 21265952, 23615963, 28834253]; SLC5A1 [PMID 23927891, 28834253]; TNF [PMID 7956951, 20943792, 28834253]; TRIB1 [PMID 15998659, 24097064].
GHRL has its state changed by YWHAZ [PMID 28834253, 35945655].
GHRL is affected by 6-chloro-2,3,4,9-tetrahydro-1H-carbazole-1-carboxamide [PMID 24486147]; Arsenic [PMID 25304211]; Glucose [PMID 28834253]; Resveratrol [PMID 23557933]; Sodium oleate [PMID 17138722]; aflatoxin B1 [PMID 30157460]; all-trans-retinoic acid [PMID 33167477]; bisphenol A [PMID 31601247]; dexloxiglumide [PMID 17138722]; fulvestrant [PMID 31601247]; homoeriodictyol [PMID 28834253]; orlistat [PMID 15998659, 17138722]; polychlorobiphenyl [PMID 21334430]; sodium arsenite [PMID 29301061]; triglyceride [PMID 15998659].